Brännmark2013 - Insulin signalling in human adipocytes (normal condition) (BioModels BIOMD0000000448)

Organism: Homo sapiens
Publication: PMID 23400783
Annotated as: GO:0032869, DOID:9352

Brännmark2013 - Insulin signalling in human adipocytes (normal condition)
The paper describes insulin signalling in human adipocytes under normal and diabetic states using mathematical models based on experimental data. This model corresponds to insulin signalling under normal condtion
This model is described in the article:
Insulin Signaling in Type 2 Diabetes: EXPERIMENTAL AND MODELING ANALYSES REVEAL MECHANISMS OF INSULIN RESISTANCE IN HUMAN ADIPOCYTES.
Brännmark C, Nyman E, Fagerholm S, Bergenholm L, Ekstrand EM, Cedersund G, Strålfors P.
J Biol Chem. 2013 Apr 5;288(14):9867-80.
Abstract:
Type 2 diabetes originates in an expanding adipose tissue that for unknown reasons becomes insulin resistant. Insulin resistance reflects impairments in insulin signaling, but mechanisms involved are unclear because current research is fragmented. We report a systems level mechanistic understanding of insulin resistance, using systems wide and internally consistent data from human adipocytes. Based on quantitative steady-state and dynamic time course data on signaling intermediaries, normally and in diabetes, we developed a dynamic mathematical model of insulin signaling. The model structure and parameters are identical in the normal and diabetic states of the model, except for three parameters that change in diabetes: (i) reduced concentration of insulin receptor, (ii) reduced concentration of insulin-regulated glucose transporter GLUT4, and (iii) changed feedback from mammalian target of rapamycin in complex with raptor (mTORC1). Modeling reveals that at the core of insulin resistance in human adipocytes is attenuation of a positive feedback from mTORC1 to the insulin receptor substrate-1, which explains reduced sensitivity and signal strength throughout the signaling network. Model simulations with inhibition of mTORC1 are comparable with experimental data on inhibition of mTORC1 using rapamycin in human adipocytes. We demonstrate the potential of the model for identification of drug targets, e.g. increasing the feedback restores insulin signaling, both at the cellular level and, using a multilevel model, at the whole body level. Our findings suggest that insulin resistance in an expanded adipose tissue results from cell growth restriction to prevent cell necrosis.

Compartments: cellvolume (size 1) GO:0005623

Species
- IR: initial 99.8737; UniProt P06213 INSR
- IRp: initial 0.00186253; UniProt P06213 INSR; KEGG C00562
- IRins: initial 0; UniProt P06213 INSR; UniProt P01308 INS
- IRip: initial 0.018843; UniProt P06213 INSR; KEGG C00562
- IRi: initial 0.105584; UniProt P06213 INSR
- IRS1: initial 82.9672; UniProt P35568 IRS1
- IRS1p: initial 0.00119482; UniProt P35568 IRS1; KEGG C00562
- IRS1p307: initial 0.327454; UniProt P35568 IRS1; KEGG C00562
- IRS1307: initial 16.7042; UniProt P35568 IRS1
- X: initial 99.9983; CHEBI:36080; FMA:74531
- Xp: initial 0.00166634; KEGG C00562; FMA:74531
- PKB: initial 68.1807; UniProt P31751 AKT2
- PKB308p: initial 13.2965; UniProt P31751 AKT2; KEGG C00562
- PKB473p: initial 16.8172; UniProt P31751 AKT2; KEGG C00562
- PKB308p473p: initial 1.70566; UniProt P31751 AKT2; KEGG C00562
- mTORC1: initial 86.5002; UniProt P42345 MTOR; UniProt Q8N122 RPTOR
- mTORC1a: initial 13.4998; UniProt P42345 MTOR; UniProt Q8N122 RPTOR
- mTORC2: initial 99.8478; UniProt P42345 MTOR; UniProt Q6R327 RICTOR
- mTORC2a: initial 0.152185; UniProt P42345 MTOR; UniProt Q6R327 RICTOR
- AS160: initial 83.8141; UniProt O60343 TBC1D4
- AS160p: initial 16.1859; UniProt O60343 TBC1D4
- GLUT4m: initial 26.5239; UniProt P14672 SLC2A4; GO:0005886
- GLUT4: initial 73.4761; UniProt P14672 SLC2A4
- S6K: initial 99.2732; UniProt P23443 RPS6KB1
- S6Kp: initial 0.726801; UniProt P23443 RPS6KB1; KEGG C00562
- S6: initial 92.7596; UniProt P62753 RPS6
- S6p: initial 7.24036; UniProt P62753 RPS6; KEGG C00562

Reactions
1. v1a: IR => IRins
   modifier: IR
   rate = IR * k1a * insulin
2. v1basal: IR => IRp
   modifier: IR
   rate = k1basal * IR
3. v1c: IRins => IRp
   modifier: IRins
   rate = IRins * k1c
4. v1d: IRp => IRip
   modifier: IRp
   rate = IRp * k1d
5. v1e: IRip => IRi
   modifiers: Xp (raises the rate), IRip
   rate = IRip * k1f * Xp
6. v1g: IRp => IR
   modifier: IRp
   rate = IRp * k1g
7. v1r: IRi => IR
   modifier: IRi
   rate = IRi * k1r
8. v2a: IRS1 => IRS1p
   modifiers: IRip (raises the rate), IRS1
   rate = IRS1 * k2a * IRip
9. v2b: IRS1p => IRS1
   modifier: IRS1p
   rate = IRS1p * k2b
10. v2c: IRS1p => IRS1p307
   modifiers: mTORC1a (raises the rate), IRS1p
   rate = IRS1p * k2c * mTORC1a * diabetes
11. v2d: IRS1p307 => IRS1p
   modifier: IRS1p307
   rate = IRS1p307 * k2d
12. v2f: IRS1p307 => IRS1307
   modifier: IRS1p307
   rate = IRS1p307 * k2f
13. v2basal: IRS1 => IRS1307
   modifier: IRS1
   rate = IRS1 * k2basal
14. v2g: IRS1307 => IRS1
   modifier: IRS1307
   rate = IRS1307 * k2g
15. v3a: X => Xp
   modifiers: IRS1p (raises the rate), X
   rate = X * k3a * IRS1p
16. v3b: Xp => X
   modifier: Xp
   rate = Xp * k3b
17. v5a: mTORC1 => mTORC1a
   modifiers: PKB308p (raises the rate), PKB308p473p (raises the rate), mTORC1
   rate = mTORC1 * (k5a1 * PKB308p473p + k5a2 * PKB308p)
18. v5b: mTORC1a => mTORC1
   modifier: mTORC1a
   rate = mTORC1a * k5b
19. v5c: mTORC2 => mTORC2a
   modifiers: IRip (raises the rate), mTORC2
   rate = mTORC2 * k5c * IRip
20. v5d: mTORC2a => mTORC2
   modifier: mTORC2a
   rate = k5d * mTORC2a
21. v4a: PKB => PKB308p
   modifiers: IRS1p (raises the rate), PKB
   rate = k4a * PKB * IRS1p
22. v4b: PKB308p => PKB
   modifier: PKB308p
   rate = k4b * PKB308p
23. v4c: PKB308p => PKB308p473p
   modifiers: mTORC2a (raises the rate), PKB308p
   rate = k4c * PKB308p * mTORC2a
24. v4e: PKB473p => PKB308p473p
   modifiers: IRS1p307 (raises the rate), PKB473p
   rate = k4e * PKB473p * IRS1p307
25. v4f: PKB308p473p => PKB473p
   modifier: PKB308p473p
   rate = k4f * PKB308p473p
26. v4h: PKB473p => PKB
   modifier: PKB473p
   rate = k4h * PKB473p
27. v6f1: AS160 => AS160p
   modifiers: PKB308p473p (raises the rate), PKB473p (raises the rate), AS160
   rate = AS160 * (k6f1 * PKB308p473p + k6f2 * PKB473p^n6 / (km6^n6 + PKB473p^n6))
28. v6b1: AS160p => AS160
   modifier: AS160p
   rate = AS160p * k6b
29. v7f: GLUT4 => GLUT4m
   modifiers: AS160p (raises the rate), GLUT4
   rate = GLUT4 * k7f * AS160p
30. v7b: GLUT4m => GLUT4
   modifier: GLUT4m
   rate = GLUT4m * k7b
31. v9f1: S6K => S6Kp
   modifiers: mTORC1a (raises the rate), S6K
   rate = S6K * k9f1 * mTORC1a^n9 / (km9^n9 + mTORC1a^n9)
32. v9b1: S6Kp => S6K
   modifier: S6Kp
   rate = S6Kp * k9b1
33. v9f2: S6 => S6p
   modifiers: S6Kp (raises the rate), S6
   rate = S6 * k9f2 * S6Kp
34. v9b2: S6p => S6
   modifier: S6p
   rate = S6p * k9b2

Rules and equations
- measuredIRp = scaleIR * (IRp + IRip)
- measuredIRint = IRi + IRip
- measuredIRS1p = scaleIRS1 * (IRS1p + IRS1p307)
- measuredIRS1307 = scaleIRS1307 * (IRS1p307 + IRS1307)
- measuredPKB308p = scalePKB308 * (PKB308p + PKB308p473p)
- measuredPKB473p = scalePKB473 * (PKB473p + PKB308p473p)
- measuredAS160p = scaleAS160 * AS160p
- measuredmTORC1a = mTORC1a
- measuredS6Kp = scaleS6K * S6Kp
- measuredS6p = scaleS6 * S6p
- measuredmTORC2a = mTORC2a
- glucoseuptake = k8 * GLUT4m * gluc + glut1 * gluc

Parameters
diabetes = 1; k1a = 0.6331; k1basal = 0.03683; k1c = 0.8768; k1d = 31.01; k1f = 1840; k1g = 1944; k1r = 0.5471; k2a = 3.227; k2c = 5759; k2basal = 0.04228; k2b = 3424
k2d = 280.8; k2f = 2.913; k2g = 0.2671; k3a = 0.001377; k3b = 0.09876; k4a = 5790; k4b = 34.8; k4c = 4.456; k4e = 42.84; k4f = 143.6; k4h = 0.5361; k5a1 = 1.842
k5a2 = 0.05506; k5b = 24.83; k5d = 1.06; km5 = 2.65; k5c = 0.08575; k6f1 = 2.652; k6f2 = 36.93; km6 = 30.54; n6 = 2.137; k6b = 65.18; k7f = 50.98; k7b = 2286
k8 = 724.2; glut1 = 7042; k9f1 = 0.1298; k9b1 = 0.04441; k9f2 = 3.329; k9b2 = 31; km9 = 5873; n9 = 0.9855; scaleIR = 5.2022; scaleIRS1 = 0.37615; scaleIRS1ds = 14.892; scaleIRS1307 = 0.058663
scalePKB308 = 0.043564; scalePKB473 = 0.012996; scaleAS160 = 0.026656; scaleGLUCOSE = 0.040513; scaleS6K = 0.74654; scaleS6 = 0.11494; gluc = 0.05; insulin = 10